An enzyme

[Reaction]
2,4,6/3,5-pentahydroxycyclohexanone = 3,5/4-trihydroxycyclohexa-1,2-dione + H2O

[Reactions in KEGG]
2,4,6/3,5-Pentahydroxycyclohexanone <=> 3D-3,5/4-Trihydroxycyclohexane-1,2-dione + H2O (R02782)

[Substrates]
2,4,6/3,5-pentahydroxycyclohexanone

[Products]
3,5/4-trihydroxycyclohexa-1,2-dione; H2O

[Pathways]
Inositol phosphate metabolism (map00562)
Metabolic pathways (map01100)
Microbial metabolism in diverse environments (map01120)

This enzyme is myo-inosose-2 dehydratase.
EC 4.2.1.44
Class: Lyases > Carbon-oxygen lyases > Hydro-lyases
Systematic name: 2,4,6/3,5-pentahydroxycyclohexanone hydro-lyase (3,5/4-trihydroxycyclohexa-1,2-dione-forming)
Also called: inosose 2,3-dehydratase; ketoinositol dehydratase; 2,4,6/3,5-pentahydroxycyclohexanone hydro-lyase

[Comment]
Requires Co2+ or Mn2+.

[Orthologs]
inosose dehydratase (iolE, K03335)

[History]
EC 4.2.1.44 created 1972

[References]
Berman T and Magasanik B. The pathway of myo-inositol degradation in Aerobacter aerogenes. Dehydrogenation and dehydration. J Biol Chem 241:800-6 (1966) PMID:5905122
